Curated chemical-gene interactions, Comparative Toxicogenomics Database
Organism: Homo sapiens

Effects on cell and tissue processes:
- [Hydrogen Peroxide affects carbohydrate metabolic process] which results in increased abundance of the compound, in Myocytes, Cardiac, Cell Line, Transformed (PMID 35227738)

Compound: glucose-1-phosphate (MeSH C031590)
